MNXR135423: reaction in the MetaNetX namespace

Reaction: 8 malonyl-CoA + malonamoyl-CoA + Activated methyl group = 8 CO2 + 6-methylpretetramide + 9 CoA + 4 H2O
Not balanced or not checked.
Compounds:
- malonyl-CoA (MNXM1106093; chebi:57384), C24H33N7O19P3S, charge -5, SMILES CC(C)(COP(=O)([O-])OP(=O)([O-])OC[C@H]1O[C@@H](N2C=NC3=C2N=CN=C3N)[C@H](O)[C@@H]1OP(=O)([O-])[O-])[C@@H](O)C(=O)NCCC(=O)NCCSC(=O)CC(=O)[O-]
- malonamoyl-CoA (MNXM6324; chebi:28334), C24H39N8O18P3S, charge 0, SMILES CC(C)(COP(=O)(O)OP(=O)(O)OC[C@H]1O[C@@H](N2C=NC3=C2N=CN=C3N)[C@H](O)[C@@H]1OP(=O)(O)O)[C@@H](O)C(=O)NCCC(=O)NCCSC(=O)CC(N)=O
- Activated methyl group (MNXM730259; seedM:cpd13342)
- CO2 (MNXM13; chebi:16526), CO2, charge 0, SMILES O=C=O
- 6-methylpretetramide (MNXM38883; chebi:132734), C20H14NO6, charge -1, SMILES CC1=C2C=CC=C(O)C2=C(O)C2=C(O)C3=C([O-])C(C(N)=O)=C(O)C=C3C=C12
- CoA (MNXM727276; chebi:57287), C21H32N7O16P3S, charge -4, SMILES CC(C)(COP(=O)([O-])OP(=O)([O-])OC[C@H]1O[C@@H](N2C=NC3=C2N=CN=C3N)[C@H](O)[C@@H]1OP(=O)([O-])[O-])[C@@H](O)C(=O)NCCC(=O)NCCS
- H2O (WATER; mnx:WATER), H2O, charge 0, SMILES [H]O[H]

The same reaction in each source database:
- ModelSEED rxn06919: 8 Malonyl-CoA + Malonamoyl-CoA + Activated methyl group = 4 H2O + 9 CoA + 8 CO2 + 6-Methylpretetramide
